A compound

Properties
  Formula: C32H40N4
  Exact mass: 480.3253
  Mol weight: 480.69

The compound described above: Borreverine
KEGG compound C09082

Cross-references
  CAS: 51109-65-0
  PubChem: 11274
  KNApSAcK: C00001693
  NIKKAJI: J11.192I
